zymogen granule membrane protein 16
KEGG ortholog K25747
Symbol: ZG16

## Genes in model organisms
  Homo sapiens (human): ZG16
